7',8'-dihydro-beta,psi-carotene-3-ol (cpd24784) in ModelSEED biochemistry

formula C40H58O, charge 0, mass 554.0; SMILES CC(C)=CCC/C(C)=C/CC/C(C)=C/C=C/C(C)=C/C=C/C=C(C)/C=C/C=C(C)/C=C/C1=C(C)C[C@@H](O)CC1(C)C; InChIKey NDQJOTBVTPZBKX-KVAFJYRMSA-N

Synonyms: hydroxy-beta-zeacarotene

MetaCyc CPD-7420

Formed in:
- O2 + beta-Zeacarotene + Donor-H2 <=> H2O + Acceptor + 7',8'-dihydro-beta,psi-carotene-3-ol (rxn24577, EC 1.14.13.129, 1.14.99.-)
- O2 + 2 H+ + beta-Zeacarotene + 2 Reduced-ferredoxins <=> H2O + 7',8'-dihydro-beta,psi-carotene-3-ol + 2 Oxidized-ferredoxins (rxn59890)